Candidate Homo sapiens genes, from OCR of the figure and alias matching: SLC2A1, CHPT1, SLC7A11, SLC1A5

Caption: Altered metabolic pathways in the cancer cells. Schematic illustration of specific metabolic pathways involved in the redox homeostasis, including glycolysis, glutaminolysis, pentose phosphate pathway (PPP), fatty acid oxidation (FAO), and one carbon metabolism. In addition, GSH biosynthesis is also displayed. Abbreviations: G6P, glucose-6-phosphate; 3PG, 3-phosphoglycetare; 3PS, 3-phospho-serine; THF, tetrahydrofolate; MeTHF, 5,10-methylene-tetrahydrofolate; 6PG, 6-phosphoglucono-1,5-lactone; R5P, ribulose-5-phosphate; FA, fatty acid; A-CoA, acetyl coenzyme A; CPT1, carnitine palmitoyltransferase-1; α-KG, alpha ketoglutarate.
Paper: The role of transporters in cancer redox homeostasis and cross-talk with nanomedicines. Longfa Kou, et al. Asian J Pharm Sci. 2020 Mar;15(2):145-157. PMC7193452, Fig. 1
Pathway figure: Altered metabolic pathways in the cancer cells
